MetaCyc pathway: mycolate biosynthesis (part 2 of 2)

238 reactions in ModelSEED biochemistry, ordered through shared intermediates.

121. rxn26573 | trehalose-cis-methoxy-mono-mycolate O-mycolyltransferase | trehalose-cis-methoxy-mono-mycolate + Mycobacterial-Arabinogalactans <=> TRHL + arabinogalactan-cis-methoxy-mycolate | EC 2.3.1.-
122. rxn26562 | 6-O-trans-methoxy-mycolyl-trehalose-6-phosphatase | H2O + 6-O-trans-methoxy-mycolyl-trehalose-6-phosphate => Phosphate + trehalose-trans-methoxy-mono-mycolate | EC 3.1.3.12; dG'0 -3.3 +/- 1.5 kcal/mol (dGPredictor)
123. rxn26574 | trehalose-trans-methoxy-mono-mycolate O-mycolyltransferase | trehalose-trans-methoxy-mono-mycolate + Mycobacterial-Arabinogalactans <=> TRHL + arabinogalactan-trans-methoxy-mycolate | EC 2.3.1.-
124. rxn26563 | 6-O-cis-keto-mycolyl-trehalose-6-phosphatase | H2O + 6-O-cis-keto-mycolyl-trehalose-6-phosphate => Phosphate + trehalose-cis-keto-mono-mycolate | EC 3.1.3.12; dG'0 -3.3 +/- 1.5 kcal/mol (dGPredictor)
125. rxn26575 | trehalose-cis-keto-mono-mycolate O-mycolyltransferase | trehalose-cis-keto-mono-mycolate + Mycobacterial-Arabinogalactans <=> TRHL + arabinogalactan-cis-keto-mycolate | EC 2.3.1.-
126. rxn26564 | 6-O-trans-keto-mycolyl-trehalose-6-phosphatase | H2O + 6-O-trans-keto-mycolyl-trehalose-6-phosphate => Phosphate + trehalose-trans-keto-mono-mycolate | EC 3.1.3.12; dG'0 -3.3 +/- 1.5 kcal/mol (dGPredictor)
127. rxn26576 | trehalose-trans-keto-mono-mycolate O-mycolyltransferase | trehalose-trans-keto-mono-mycolate + Mycobacterial-Arabinogalactans <=> TRHL + arabinogalactan-trans-keto-mycolate | EC 2.3.1.-
128. rxn26566 | 3-oxo-C85-cis-methoxy-mycolate reductase | 2 H+ + 3-oxo-C85-cis-methoxy-mycolate-pks13 <=> C85-cis-methoxy-mycolate-pks13 | EC 1.-.-.-
129. rxn26609 | C85-cis-mycolate O-mycolyltransferase | C85-cis-methoxy-mycolate-pks13 + D-mannopyranosyl-1-phosphoheptaprenol <=> 6-O-cis-methoxy-mycolyl-beta-D-mannopyranosyl-1-phosphoheptaprenol + Polyketide-ACP-Proteins
130. rxn26700 | 6-O-cis-methoxy-mycolyl-trehalose O-mycolyltransferase | Trehalose 6-phosphate + 6-O-cis-methoxy-mycolyl-beta-D-mannopyranosyl-1-phosphoheptaprenol <=> D-mannopyranosyl-1-phosphoheptaprenol + 6-O-cis-methoxy-mycolyl-trehalose-6-phosphate
131. rxn26610 | C87-trans-mycolate O-mycolyltransferase | C86-trans-methoxy-mycolate-pks13 + D-mannopyranosyl-1-phosphoheptaprenol <=> 6-O-trans-methoxy-mycolyl-beta-D-mannopyranosyl-1-phosphoheptaprenol + Polyketide-ACP-Proteins
132. rxn26701 | 6-O-trans-methoxy-mycolyl-trehalose O-mycolyltransferase | Trehalose 6-phosphate + 6-O-trans-methoxy-mycolyl-beta-D-mannopyranosyl-1-phosphoheptaprenol <=> D-mannopyranosyl-1-phosphoheptaprenol + 6-O-trans-methoxy-mycolyl-trehalose-6-phosphate
133. rxn26611 | C86-cis-keto-mycolate O-mycolyltransferase | C86-cis-keto-mycolate-pks13 + D-mannopyranosyl-1-phosphoheptaprenol <=> 6-O-cis-keto-mycolyl-beta-D-mannopyranosyl-1-phosphoheptaprenol + Polyketide-ACP-Proteins
134. rxn26702 | 6-O-cis-keto-mycolyl-trehalose O-mycolyltransferase | Trehalose 6-phosphate + 6-O-cis-keto-mycolyl-beta-D-mannopyranosyl-1-phosphoheptaprenol <=> D-mannopyranosyl-1-phosphoheptaprenol + 6-O-cis-keto-mycolyl-trehalose-6-phosphate
135. rxn26612 | C87-trans-keto-mycolate O-mycolyltransferase | C87-trans-keto-mycolate-pks13 + D-mannopyranosyl-1-phosphoheptaprenol <=> 6-O-trans-keto-mycolyl-beta-D-mannopyranosyl-1-phosphoheptaprenol + Polyketide-ACP-Proteins
136. rxn26703 | 6-O-trans-keto-mycolyl-trehalose O-mycolyltransferase | Trehalose 6-phosphate + 6-O-trans-keto-mycolyl-beta-D-mannopyranosyl-1-phosphoheptaprenol <=> D-mannopyranosyl-1-phosphoheptaprenol + 6-O-trans-keto-mycolyl-trehalose-6-phosphate
137. rxn41971 | C87-trans-mycolate O-mycolyltransferase | C86-trans-methoxy-mycolate-pks13 + D-mannopyranosyl-1-phosphoheptaprenol <=> H+ + RH + 6-O-trans-methoxy-mycolyl-beta-D-mannopyranosyl-1-phosphoheptaprenol
138. rxn40798 | cis-methoxy-meroacyl-AMP transferase | H+ + RH + CPD1G-204 + 2-carboxyl-cerotoyl-CoA <=> CoA + CO2 + AMP + 3-oxo-C85-cis-methoxy-mycolate-pks13
139. rxn26567 | 3-oxo-C86-trans-methoxy-mycolate-reductase | 2 H+ + 3-oxo-C86-trans-methoxy-mycolate-pks13 <=> C86-trans-methoxy-mycolate-pks13 | EC 1.-.-.-
140. rxn45403 | 3-oxo-C86-trans-methoxy-mycolate reductase | Acceptor + C86-trans-methoxy-mycolate-pks13 <=> Donor-H2
141. rxn26568 | 3-oxo-C86-cis-keto-mycolate-reductase | 2 H+ + 3-oxo-C86-cis-keto-mycolate-pks13 <=> C86-cis-keto-mycolate-pks13 | EC 1.-.-.-
142. rxn41735 | 3-oxo-C86-cis-keto-mycolate-reductase | Acceptor + C86-cis-keto-mycolate-pks13 <=> Donor-H2
143. rxn26569 | 3-oxo-C87-trans-keto-mycolate reductase | 2 H+ + 3-oxo-C87-trans-keto-mycolate-pks13 <=> C87-trans-keto-mycolate-pks13 | EC 1.-.-.-
144. rxn44959 | 3-oxo-C87-trans-keto-mycolate reductase | Acceptor + C87-trans-keto-mycolate-pks13 <=> Donor-H2
145. rxn26578 | cis,cis-delta9,21-3-oxo-C40:2-[acyl-carrier protein] synthase | Malonyl-acyl-carrierprotein- + a cis,cis-delta7,19-C38:2-[acp] <=> CO2 + Holo-ACP-Synthases + a cis,cis-delta9,21-3-oxo-C40:2-[acp] | EC 2.3.1.179
146. rxn26596 | cis,cis-delta9,21-3-oxo-C40:2-[acyl-carrier protein] reductase | NADPH + H+ + a cis,cis-delta9,21-3-oxo-C40:2-[acp] <=> NADP + a cis,cis-delta9,21-3-hydroxyC40:2-[acp] | EC 1.1.1.100
147. rxn26621 | cis,cis-delta9,21-3-hydroxyC40:2-[acyl-carrier protein] dehydratase | a cis,cis-delta9,21-3-hydroxyC40:2-[acp] <=> H2O + a trans-delta2-cis,cis-9,21-C40:3-[acp]
148. rxn26672 | trans-delta2-cis,cis-9,21-C40:3-[acyl-carrier protein] reductase (NADPH, B-specific) | NADH + H+ + a trans-delta2-cis,cis-9,21-C40:3-[acp] <=> NAD + a cis,cis-delta9,21-C40:2-[acp] | EC 1.3.1.10
149. rxn26681 | cis,cis-delta11,23-3-oxo-C42:2-[acyl-carrier protein] synthase | Malonyl-acyl-carrierprotein- + a cis,cis-delta9,21-C40:2-[acp] <=> CO2 + Holo-ACP-Synthases + a cis,cis-delta11,23-3-oxo-C42:2-[acp] | EC 2.3.1.179
150. rxn26687 | cis,cis-delta11,23-3-oxo-C42:2-[acyl-carrier protein] reductase | NADPH + H+ + a cis,cis-delta11,23-3-oxo-C42:2-[acp] <=> NADP + a cis,cis-delta11,23-3-hydroxyC42:2-[acp] | EC 1.1.1.100
151. rxn26584 | trans-delta2-cis,cis-5,17-C36:3-[acyl-carrier protein] reductase (NADPH, B-specific) | NADH + H+ + a trans-delta2-cis,cis-5,17-C36:3-[acp] <=> NAD + a cis,cis-delta5,17-C36:2-[acp] | EC 1.3.1.10
152. rxn26717 | cis,cis-delta7,19-3-oxo-C38:2-[acyl-carrier protein] synthase | Malonyl-acyl-carrierprotein- + a cis,cis-delta5,17-C36:2-[acp] <=> CO2 + Holo-ACP-Synthases + a cis,cis-delta7,19-3-oxo-C38:2-[acp] | EC 2.3.1.179
153. rxn26601 | cis,cis-delta7,19-3-oxo-C38:2-[acyl-carrier protein] reductase | NADPH + H+ + a cis,cis-delta7,19-3-oxo-C38:2-[acp] <=> NADP + a cis,cis-delta7,19-3-hydroxyC38:2-[acp] | EC 1.1.1.100
154. rxn26620 | cis,cis-delta7,19-3-hydroxyC38:2-[acyl-carrier protein] dehydratase | a cis,cis-delta7,19-3-hydroxyC38:2-[acp] <=> H2O + a trans-delta2-cis-cis-delta7-19-C38:3-[acp]
155. rxn26629 | trans-delta2-cis-cis-delta7-19-C38:3-[acyl-carrier protein] reductase (NADPH, B-specific) | NADH + H+ + a trans-delta2-cis-cis-delta7-19-C38:3-[acp] <=> NAD + a cis,cis-delta7,19-C38:2-[acp] | EC 1.3.1.10
156. rxn45402 | cis,cis-delta9,21-3-oxo-C40:2-[acyl-carrier protein] synthase | Malonyl-acyl-carrierprotein- + a cis,cis-delta7,19-C38:2-[acp] <=> CO2 + ACP + a cis,cis-delta9,21-3-oxo-C40:2-[acp]
157. rxn26587 | cis,cis-delta5,17-3-oxo-C36:2-[acyl-carrier protein] synthase | Malonyl-acyl-carrierprotein- + a cis,cis-delta3,15-C34:2-[acp] <=> CO2 + Holo-ACP-Synthases + a cis,cis-delta5,17-3-oxo-C36:2-[acp] | EC 2.3.1.179
158. rxn26647 | cis,cis-delta5,17-3-oxo-C36:2-[acyl-carrier protein] reductase | NADPH + H+ + a cis,cis-delta5,17-3-oxo-C36:2-[acp] <=> NADP + a cis,cis-delta5,17-3-hydroxyC36:2[acp] | EC 1.1.1.100
159. rxn26661 | cis,cis-delta5,17-3-hydroxyC36:2-[acyl-carrier protein] dehydratase | a cis,cis-delta5,17-3-hydroxyC36:2[acp] <=> H2O + a trans-delta2-cis,cis-5,17-C36:3-[acp]
160. rxn26614 | trans-methoxy-meroacyl-AMP transferase | CPD1G-252 + 2-carboxyl-cerotoyl-CoA <=> CoA + AMP + 2-carboxyl-cerotoyl-pks13 + trans-methoxy-meroacyl-pks13 | EC 2.1.1.-
161. rxn26615 | cis-keto-meroacyl-AMP transferase | H+ + 2-carboxyl-cerotoyl-CoA + CPD1G-360 <=> CoA + AMP + 2-carboxyl-cerotoyl-pks13 + cis-keto-meroacyl-pks13 | EC 2.1.1.-
162. rxn26616 | trans-keto-meroacyl-AMP transferase | 2-carboxyl-cerotoyl-CoA + CPD1G-408 <=> CoA + AMP + 2-carboxyl-cerotoyl-pks13 + trans-keto-meroacyl-pks13 | EC 2.1.1.-
163. rxn26624 | cis-delta19-37-hydroxy-38-methyl-C57:1-[acp] reductase | a cis-delta19-37-hydroxy-38-methyl-C57:1-[acp] <=> a trans-delta18-37-hydroxy-38-methyl-C58:1-[acp] | EC 2.1.1.-
164. rxn26626 | trans-delta18-37-hydroxy-38-methyl-C58:1-[acp] reductase | a trans-delta18-37-hydroxy-38-methyl-C58:1-[acp] <=> a trans-methoxy-C60-meroacyl-[acp] | EC 2.1.1.79
165. rxn26650 | trans-methoxy-C60-meroacyl-[acp] synthetase | ATP + a trans-methoxy-C60-meroacyl-[acp] <=> ADP + Phosphate + ACP + CPD1G-252 | EC 2.3.1.86
166. rxn44654 | trans-methoxy-meroacyl-AMP transferase | H+ + RH + CPD1G-252 + 2-carboxyl-cerotoyl-CoA <=> CoA + CO2 + AMP + 3-oxo-C86-trans-methoxy-mycolate-pks13
167. rxn26633 | cis,cis-delta21,39-C58:2-[acp] reductase | a cis,cis-delta21,39-C58:2-[acp] <=> a cis-delta21-39-hydroxy-40-methyl-C59:1-[acp] | EC 2.1.1.-
168. rxn26636 | cis-delta21-39-hydroxy-40-methyl-C59:1-[acp] reductase | a cis-delta21-39-hydroxy-40-methyl-C59:1-[acp] <=> a cis-keto-C60-meroacyl-[acp] | EC 2.1.1.-
169. rxn26651 | cis-keto-C60-meroacyl-[acp] synthetase | ATP + a cis-keto-C60-meroacyl-[acp] <=> ADP + Phosphate + ACP + CPD1G-360 | EC 2.3.1.86
170. rxn46526 | cis-keto-meroacyl-AMP transferase | H+ + RH + 2-carboxyl-cerotoyl-CoA + CPD1G-360 <=> CoA + CO2 + AMP + 3-oxo-C86-cis-keto-mycolate-pks13
171. rxn26637 | cis-delta21-39-hydroxy-40-methyl-C59:1-[acp] synthase | a cis-delta21-39-hydroxy-40-methyl-C59:1-[acp] <=> a trans-delta20-39-hydroxy-40-methyl-C60:1-[acp] | EC 2.1.1.-
172. rxn26638 | trans-delta20-39-hydroxy-40-methyl-C60:1-[acp] reductase | a trans-delta20-39-hydroxy-40-methyl-C60:1-[acp] <=> 2 H+ + a trans-keto-C61-meroacyl-[acp] | EC 2.1.1.-
173. rxn26652 | trans-keto-C61-meroacyl-[acp] synthetase | ATP + a trans-keto-C61-meroacyl-[acp] <=> ADP + Phosphate + ACP + CPD1G-408 | EC 2.3.1.86
174. rxn44322 | trans-keto-meroacyl-AMP transferase | H+ + RH + 2-carboxyl-cerotoyl-CoA + CPD1G-408 <=> CoA + CO2 + AMP + 3-oxo-C87-trans-keto-mycolate-pks13
175. rxn26656 | cerotoyl-CoA carboxylase | H+ + 2-carboxyl-cerotoyl-CoA => CO2 + cerotoyl-CoA | EC 6.4.1.3
176. rxn26663 | trehalose-cis-methoxy-mono-mycolate transport | H2O [inside] + ATP [inside] + trehalose-cis-methoxy-mono-mycolate [inside] => ADP [inside] + Phosphate [inside] + H+ [inside] + trehalose-cis-methoxy-mono-mycolate [outside] | EC 3.6.3.-; dG'0 -6.3 +/- 0.1 kcal/mol (eQuilibrator)
177. rxn26665 | trehalose-trans-methoxy-mono-mycolate transport | H2O [inside] + ATP [inside] + trehalose-trans-methoxy-mono-mycolate [inside] => ADP [inside] + Phosphate [inside] + H+ [inside] + trehalose-trans-methoxy-mono-mycolate [outside] | EC 3.6.3.-; dG'0 -6.3 +/- 0.1 kcal/mol (eQuilibrator)
178. rxn26666 | trehalose-cis-keto-mono-mycolate transport | H2O [inside] + ATP [inside] + trehalose-cis-keto-mono-mycolate [inside] => ADP [inside] + Phosphate [inside] + H+ [inside] + trehalose-cis-keto-mono-mycolate [outside] | EC 3.6.3.-; dG'0 -6.3 +/- 0.1 kcal/mol (eQuilibrator)
179. rxn26667 | trehalose-trans-keto-mono-mycolate transport | H2O [inside] + ATP [inside] + trehalose-trans-keto-mono-mycolate [inside] => ADP [inside] + Phosphate [inside] + H+ [inside] + trehalose-trans-keto-mono-mycolate [outside] | EC 3.6.3.-; dG'0 -6.3 +/- 0.1 kcal/mol (eQuilibrator)
180. rxn26669 | trans-docos-2-enoyl-[acyl-carrier protein] reductase (NADPH, B-specific) | NADH + H+ + a trans-docos-2-enoyl-[acp] <=> NAD + Behenoyl-ACPs | EC 2.3.1.-
181. rxn26670 | 3-oxo-lignoceroyl-[acyl-carrier protein] synthase | H+ + Malonyl-CoA + Behenoyl-ACPs <=> CoA + CO2 + 3-oxo-lignoceroyl-ACPs | EC 2.3.1.-
182. rxn26671 | 3-oxo-lignoceroyl-[acyl-carrier protein] reductase | NADPH + H+ + 3-oxo-lignoceroyl-ACPs <=> NADP + R-3-hydroxylignoceroyl-ACPs | EC 2.3.1.-
183. rxn26673 | 3-hydroxylignoceroyl-[acyl-carrier protein] dehydratase | R-3-hydroxylignoceroyl-ACPs <=> H2O + a trans-tetracos-2-enoyl-[acp] | EC 2.3.1.-
184. rxn26674 | trans-tetracos-2-enoyl-[acyl-carrier protein] reductase (NADPH, B-specific) | NADH + H+ + a trans-tetracos-2-enoyl-[acp] <=> NAD + Lignoceroyl-ACPs | EC 2.3.1.-
185. rxn26682 | cis,cis-delta21,39-3-oxo-C58:2-[acyl-carrier protein] synthase | Malonyl-acyl-carrierprotein- + a cis,cis-delta19-37-C56:2-[acp] <=> CO2 + Holo-ACP-Synthases + a cis,cis-delta21,39-3-oxo-C58:2-[acp] | EC 2.3.1.179
186. rxn26686 | cis,cis-delta21,39-3-oxo-C58:2-[acyl-carrier protein] reductase | NADPH + H+ + a cis,cis-delta21,39-3-oxo-C58:2-[acp] <=> NADP + a cis,cis-delta21,39-3-hydroxyC58:2-[acp] | EC 1.1.1.100
187. rxn26689 | 3-cis-delta21,39-3-hydroxyC58:2-[acyl-carrier protein] dehydratase | a cis,cis-delta21,39-3-hydroxyC58:2-[acp] <=> H2O + a trans-delta2-cis,cis-delta21,39-C58:3-[acp]
188. rxn26692 | trans-delta2-cis,cis-delta21,39-C58:3-[acyl-carrier protein] reductase (NADPH, B-specific) | NADH + H+ + a trans-delta2-cis,cis-delta21,39-C58:3-[acp] <=> NAD + a cis,cis-delta21,39-C58:2-[acp] | EC 1.3.1.10
189. rxn42661 | cis,cis-delta21,39-C58:2-[acp] methyltransferase-hydroxylase | H2O + S-Adenosyl-L-methionine + a cis,cis-delta21,39-C58:2-[acp] <=> S-Adenosyl-homocysteine + H+ + a cis-delta21-39-hydroxy-40-methyl-C59:1-[acp]
190. rxn40661 | unnamed reaction | Acceptor + a cis-delta21-39-hydroxy-40-methyl-C59:1-[acp] <=> Donor-H2 + a cis-delta21-39-oxo-40-methyl-C59:1-[acp]
191. rxn46662 | cis-delta21-39-hydroxy-40-methyl-C59:1-[acp] reductase | S-Adenosyl-L-methionine + a cis-delta21-39-oxo-40-methyl-C59:1-[acp] <=> S-Adenosyl-homocysteine + H+ + a cis-keto-C60-meroacyl-[acp]
192. rxn44603 | cis-keto-C60-meroacyl-[acp] synthetase | H2O + ATP + a cis-keto-C60-meroacyl-[acp] <=> PPi + ACP + CPD1G-360
193. rxn26691 | trans-delta2-cis-delta15-C34:2-[acyl-carrier protein] reductase | a trans-delta2-cis-delta15-C34:2-[acp] <=> a cis,cis-delta3,15-C34:2-[acp]
194. rxn43878 | cis,cis-delta5,17-3-oxo-C36:2-[acyl-carrier protein] synthase | Malonyl-acyl-carrierprotein- + a cis,cis-delta3,15-C34:2-[acp] <=> CO2 + ACP + a cis,cis-delta5,17-3-oxo-C36:2-[acp]
195. rxn40750 | cis,cis-delta19,37-3-oxo-C56:2-[acyl-carrier protein] synthase | Malonyl-acyl-carrierprotein- + a cis,cis-delta17,35-C54:2-[acp] <=> CO2 + ACP + a cis,cis-delta19,37-3-oxo-C56:2-[acp] | EC 2.3.1.cv
196. rxn40758 | cis,cis-delta5,23-3-oxo-C42:2-[acyl-carrier protein] synthase | Malonyl-acyl-carrierprotein- + a cis,cis-delta3,21-C40:2-[acp] <=> CO2 + ACP + a cis,cis-delta5,23-3-oxo-C42:2-[acp]
197. rxn40874 | cis,cis-delta15,33-3-oxo-C52:2-[acyl-carrier protein] synthase | Malonyl-acyl-carrierprotein- + a cis,cis-delta13,31-C50:2-[acp] <=> CO2 + ACP + a cis,cis-delta15,33-3-oxo-C52:2-[acp]
198. rxn41485 | unnamed reaction | Malonyl-acyl-carrierprotein- + a cis-docos-3-enoyl-[acp] <=> CO2 + ACP + a cis-delta5-3-oxo-C24:1-[acp] | EC 2.3.1.cu
199. rxn41675 | cis-delta9-3-oxo-C28:1-[acyl-carrier protein] synthase | Malonyl-acyl-carrierprotein- + a cis-delta7-C26:1-[acp] <=> CO2 + ACP + a cis-delta9-3-oxo-C28:1-[acp]
200. rxn42101 | cis,cis-delta21,39-3-oxo-C58:2-[acyl-carrier protein] synthase | Malonyl-acyl-carrierprotein- + a cis,cis-delta19-37-C56:2-[acp] <=> CO2 + ACP + a cis,cis-delta21,39-3-oxo-C58:2-[acp]
201. rxn42380 | C52-alpha-meroacyl-[acp] synthetase | H2O + ATP + a C52-alpha-meroacyl-[acp] <=> PPi + ACP + CPD1G-124
202. rxn42615 | cis-delta13-3-oxo-C32:1-[acyl-carrier protein] synthase | Malonyl-acyl-carrierprotein- + a cis-delta11-C30:1-[acp] <=> CO2 + ACP + a cis-delta13-3-oxo-C32:1-[acp]
203. rxn42971 | cis,cis-delta11,23-3-oxo-C42:2-[acyl-carrier protein] synthase | Malonyl-acyl-carrierprotein- + a cis,cis-delta9,21-C40:2-[acp] <=> CO2 + ACP + a cis,cis-delta11,23-3-oxo-C42:2-[acp]
204. rxn43379 | cis-methoxy-C59-meroacyl-[acp] synthetase | H2O + ATP + a cis-methoxy-C59-meroacyl-[acp] <=> PPi + ACP + CPD1G-204
205. rxn43424 | trans-methoxy-C60-meroacyl-[acp] synthetase | H2O + ATP + a trans-methoxy-C60-meroacyl-[acp] <=> PPi + ACP + CPD1G-252
206. rxn43716 | trans-delta20-39-hydroxy-40-methyl-C60:1-[acp] reductase | a trans-delta20-39-oxo-40-methyl-C60:1-[acp] <=> a trans-keto-C61-meroacyl-[acp]
207. rxn46900 | trans-keto-C61-meroacyl-[acp] synthetase | H2O + ATP + a trans-keto-C61-meroacyl-[acp] <=> PPi + ACP + CPD1G-408
208. rxn43746 | cis,cis-delta11,29-3-oxo-C48:2-[acyl-carrier protein] synthase | Malonyl-acyl-carrierprotein- + a cis,cis-delta9,27-C46:2-[acp] <=> CO2 + ACP + a cis,cis-delta11,29-3-oxo-C48:2-[acp]
209. rxn43903 | unnamed reaction | Acceptor + a trans-delta20-39-hydroxy-40-methyl-C60:1-[acp] <=> Donor-H2 + a trans-delta20-39-oxo-40-methyl-C60:1-[acp]
210. rxn43973 | cis-delta19-37-hydroxy-38-methyl-C57:1-[acp] methylase/isomerase | S-Adenosyl-L-methionine + a cis-delta19-37-hydroxy-38-methyl-C57:1-[acp] <=> S-Adenosyl-homocysteine + H+ + a trans-delta18-37-hydroxy-38-methyl-C58:1-[acp]
211. rxn44389 | unnamed reaction | S-Adenosyl-L-methionine + a trans-delta18-37-hydroxy-38-methyl-C58:1-[acp] <=> S-Adenosyl-homocysteine + H+ + a trans-delta18-37-methoxy-20,38-dimethyl-C58:1-[acp]
212. rxn47931 | trans-delta18-37-hydroxy-38-methyl-C58:1-[acp] reductase | S-Adenosyl-L-methionine + a trans-delta18-37-methoxy-20,38-dimethyl-C58:1-[acp] <=> S-Adenosyl-homocysteine + H+ + a trans-methoxy-C60-meroacyl-[acp]
213. rxn44011 | cis,cis-delta13,31-3-oxo-C50:2-[acyl-carrier protein] synthase | Malonyl-acyl-carrierprotein- + a cis,cis-delta11,29-C48:2-[acp] <=> CO2 + ACP + a cis,cis-delta13,31-3-oxo-C50:2-[acp]
214. rxn44079 | cis,cis-delta19,31-C50:2-[acp] reductase | 2 S-Adenosyl-L-methionine + a cis,cis-delta19,31-C50:2-[acp] <=> 2 S-Adenosyl-homocysteine + 2 H+ + a C52-alpha-meroacyl-[acp]
215. rxn44087 | cis-cyclopropane-delta19-37-hydroxy-38-methyl-C57:1-[acp] synthase | S-Adenosyl-L-methionine + a cis-delta19-37-methoxy-38-methyl-C57:1-[acp] <=> S-Adenosyl-homocysteine + H+ + a cis-methoxy-C59-meroacyl-[acp]
216. rxn44191 | cis-delta17-3-oxo-C36:1-[acyl-carrier protein] synthase | Malonyl-acyl-carrierprotein- + a cis-delta15-C34:1-[acp] <=> CO2 + ACP + a cis-delta17-3-oxo-C36:1-[acp]
217. rxn44548 | cis-delta21-3-oxo-C40:1-[acyl-carrier protein] synthase | Malonyl-acyl-carrierprotein- + a cis-delta19-C38:1-[acp] <=> CO2 + ACP + a cis-delta21-3-oxo-C40:1-[acp]
218. rxn44782 | unnamed reaction | S-Adenosyl-L-methionine + a cis-delta19-37-hydroxy-38-methyl-C57:1-[acp] <=> S-Adenosyl-homocysteine + H+ + a cis-delta19-37-methoxy-38-methyl-C57:1-[acp]
219. rxn44785 | cis-delta19-3-oxo-C38:1-[acyl-carrier protein] synthase | Malonyl-acyl-carrierprotein- + a cis-delta17-C36:1-[acp] <=> CO2 + ACP + a cis-delta19-3-oxo-C38:1-[acp]
220. rxn44923 | C78-alpha-mycolate-O-mycolyltransferase | C78-alpha-mycolate-pks13 + D-mannopyranosyl-1-phosphoheptaprenol <=> H+ + RH + 6-O-mycolyl-beta-D-mannopyranosyl-1-phosphoheptaprenol
221. rxn44941 | cis,cis-delta19,31-3-oxo-C50:2-[acyl-carrier protein] synthase | Malonyl-acyl-carrierprotein- + a cis,cis-delta17,29-C48:2-[acp] <=> CO2 + ACP + a cis,cis-delta19,31-3-oxo-C50:2-[acp]
222. rxn45122 | C87-trans-keto-mycolate O-mycolyltransferase | C87-trans-keto-mycolate-pks13 + D-mannopyranosyl-1-phosphoheptaprenol <=> H+ + RH + 6-O-trans-keto-mycolyl-beta-D-mannopyranosyl-1-phosphoheptaprenol
223. rxn45347 | cis,cis-delta13,25-3-oxo-C44:2-[acyl-carrier protein] synthase | Malonyl-acyl-carrierprotein- + a cis,cis-delta11,23-C42:2-[acp] <=> CO2 + ACP + a cis,cis-delta13,25-3-oxo-C44:2-[acp]
224. rxn45540 | cis-delta21-39-hydroxy-40-methyl-C59:1-[acp] synthase | S-Adenosyl-L-methionine + a cis-delta21-39-hydroxy-40-methyl-C59:1-[acp] <=> S-Adenosyl-homocysteine + H+ + a trans-delta20-39-hydroxy-40-methyl-C60:1-[acp]
225. rxn45597 | cis,cis-delta7,19-3-oxo-C38:2-[acyl-carrier protein] synthase | Malonyl-acyl-carrierprotein- + a cis,cis-delta5,17-C36:2-[acp] <=> CO2 + ACP + a cis,cis-delta7,19-3-oxo-C38:2-[acp]
226. rxn45828 | cis,cis-delta9,27-3-oxo-C46:2-[acyl-carrier protein] synthase | Malonyl-acyl-carrierprotein- + a cis,cis-delta7,25-C44:2-[acp] <=> CO2 + ACP + a cis,cis-delta9,27-3-oxo-C46:2-[acp]
227. rxn46046 | 3-oxo-C78-alpha-mycolate reductase | Acceptor + C78-alpha-mycolate-pks13 <=> Donor-H2
228. rxn46076 | cis-delta7-3-oxo-C26:1-[acyl-carrier protein] synthase | Malonyl-acyl-carrierprotein- + a cis-delta5-C24:1-[acp] <=> CO2 + ACP + a cis-delta7-3-oxo-C26:1-[acp]
229. rxn46224 | cis,cis-delta7,25-3-oxo-C44:2-[acyl-carrier protein] synthase | Malonyl-acyl-carrierprotein- + a cis,cis-delta5,23-C42:2-[acp] <=> CO2 + ACP + a cis,cis-delta7,25-3-oxo-C44:2-[acp]
230. rxn46811 | cis,cis-delta19-37-C56:2-[acp] methyltransferase-hydroxylase | H2O + S-Adenosyl-L-methionine + a cis,cis-delta19-37-C56:2-[acp] <=> S-Adenosyl-homocysteine + H+ + a cis-delta19-37-hydroxy-38-methyl-C57:1-[acp]
231. rxn47147 | C85-cis-mycolate O-mycolyltransferase | C85-cis-methoxy-mycolate-pks13 + D-mannopyranosyl-1-phosphoheptaprenol <=> H+ + RH + 6-O-cis-methoxy-mycolyl-beta-D-mannopyranosyl-1-phosphoheptaprenol
232. rxn47242 | 3-oxo-C85-cis-methoxy-mycolate reductase | Acceptor + C85-cis-methoxy-mycolate-pks13 <=> Donor-H2
233. rxn47514 | cis,cis-delta17,29-3-oxo-C48:2-[acyl-carrier protein] synthase | Malonyl-acyl-carrierprotein- + a cis,cis-delta15,27-C46:2-[acp] <=> CO2 + ACP + a cis,cis-delta17,29-3-oxo-C48:2-[acp]
234. rxn47559 | cis-delta11-3-oxo-C30:1-[acyl-carrier protein] synthase | Malonyl-acyl-carrierprotein- + a cis-delta9-C28:1-[acp] <=> CO2 + ACP + a cis-delta11-3-oxo-C30:1-[acp]
235. rxn47877 | cis-delta15-3-oxo-C34:1-[acyl-carrier protein] synthase | Malonyl-acyl-carrierprotein- + a cis-delta13-C32:1-[acp] <=> CO2 + ACP + a cis-delta15-3-oxo-C34:1-[acp]
236. rxn48020 | cis,cis-delta15,27-3-oxo-C46:2-[acyl-carrier protein] synthase | Malonyl-acyl-carrierprotein- + a cis,cis-delta13,25-C44:2-[acp] <=> CO2 + ACP + a cis,cis-delta15,27-3-oxo-C46:2-[acp]
237. rxn48232 | cis,cis-delta17,35-3-oxo-C54:2-[acyl-carrier protein] synthase | Malonyl-acyl-carrierprotein- + a cis,cis-delta15,33-C52:2-[acp] <=> CO2 + ACP + a cis,cis-delta17,35-3-oxo-C54:2-[acp]
238. rxn48382 | C86-cis-keto-mycolate O-mycolyltransferase | C86-cis-keto-mycolate-pks13 + D-mannopyranosyl-1-phosphoheptaprenol <=> H+ + RH + 6-O-cis-keto-mycolyl-beta-D-mannopyranosyl-1-phosphoheptaprenol

Classes: Fatty Acid Biosynthesis; Fatty Acid and Lipid Biosynthesis

Contained in: superpathway of mycolate biosynthesis